RHEA:76247: ABC-type quaternary amine transporter

Enzyme classification: EC 7.6.2.9, ABC-type quaternary amine transporter
Equation: ergothioneine(out) + ATP + H2O = ergothioneine(in) + ADP + phosphate + H(+)
Participants:
- ergothioneine [ergothioneine(1+)] (outside): CHEBI:134344; formula C9H16N3O2S, charge 1; SMILES C[N+](C)(C)[C@@H](Cc1c[nH]c(S)[nH+]1)C(=O)[O-]
- ATP [ATP(4−)]: CHEBI:30616; formula C10H12N5O13P3, charge -4; SMILES Nc1ncnc2c1ncn2[C@@H]1O[C@H](COP(=O)([O-])OP(=O)([O-])OP(=O)([O-])[O-])[C@@H](O)[C@H]1O
- H2O [water]: CHEBI:15377; formula H2O, charge 0; SMILES O
- ergothioneine [ergothioneine(1+)] (inside): CHEBI:134344; formula C9H16N3O2S, charge 1; SMILES C[N+](C)(C)[C@@H](Cc1c[nH]c(S)[nH+]1)C(=O)[O-]
- ADP [ADP(3−)]: CHEBI:456216; formula C10H12N5O10P2, charge -3; SMILES Nc1ncnc2c1ncn2[C@@H]1O[C@H](COP(=O)([O-])OP(=O)([O-])[O-])[C@@H](O)[C@H]1O
- phosphate [hydrogenphosphate]: CHEBI:43474; formula HO4P, charge -2; SMILES O=P([O-])([O-])O
- H(+) [hydron]: CHEBI:15378; formula H, charge 1; SMILES [H+]
Reaction SMILES (left to right): C[N+](C)(C)[C@@H](CC1=CNC(S)=[NH+]1)C(=O)[O-].NC1=NC=NC2=C1N=CN2[C@@H]1O[C@H](COP(=O)([O-])OP(=O)([O-])OP(=O)([O-])[O-])[C@@H](O)[C@H]1O.[H]O[H]>>C[N+](C)(C)[C@@H](CC1=CNC(S)=[NH+]1)C(=O)[O-].NC1=NC=NC2=C1N=CN2[C@@H]1O[C@H](COP(=O)([O-])OP(=O)([O-])[O-])[C@@H](O)[C@H]1O.O=P([O-])([O-])O.[H+]
Status: approved, transport across a membrane, chemically balanced.
Gene Ontology function: GO:0015418 ABC-type quaternary ammonium compound transporting activity
Specific form of: a quaternary ammonium(out) + ATP + H2O = a quaternary ammonium(in) + ADP + phosphate + H(+) (RHEA:11036)

Enzymes curated in Swiss-Prot (2 proteins, 2 organisms):
- Helicobacter pylori (strain DSM 105292 / G27): egtV, Ergothioneine transport ATP-binding protein EgtV (B5Z7I4; physiological direction left-to-right; curator inference; PMID:36347253)
- Streptococcus pneumoniae serotype 2 (strain D39 / NCTC 7466): egtUA, Probable ergothioneine transport ATP-binding protein EgtUA (A0A0H2ZLL3; physiological direction left-to-right; curator inference; PMID:36481738)

Literature: PMID:36347253
